# 3-Allyloxyestra-1,3,5(10),7-tetraene-16,17-dione dioxime
KEGG compound C15086

Properties:
  Formula: C21H24N2O3
  Exact mass: 352.1787
  Mol weight: 352.4269

Cross-references:
  PubChem: 17396083
  ChEBI: 182158 79605
  NIKKAJI: J2.792.404B
